sulfometuron methyl
Danio rerio, Comparative Toxicogenomics Database, MeSH C042031

Sulfometuron methyl results in increased expression of mRNA:
- casp3a, casp9, cxcl8b.1, ifng1, il6, myd88, tp53 (PMID 34082241)

Sulfometuron methyl results in decreased expression of mRNA:
- il10, il1b, tgfb1a (PMID 34082241)

Sulfometuron methyl results in increased activity of protein:
- ache, cat (PMID 34082241)

Effects on cell and tissue processes:
- sulfometuron methyl results in increased apoptotic process, in Head (PMID 34082241)
- sulfometuron methyl results in increased detection of oxidative stress, in Intestines, Intracellular Space (PMID 34082241)
- sulfometuron methyl results in increased detection of oxidative stress, in Heart, Intracellular Space (PMID 34082241)
- sulfometuron methyl results in increased detection of oxidative stress, in Brain, Intracellular Space (PMID 34082241)
- sulfometuron methyl results in increased detection of oxidative stress, in Embryo, Nonmammalian (PMID 34082241)
- [sulfometuron methyl results in increased detection of oxidative stress] which results in increased abundance of Malondialdehyde, in Embryo, Nonmammalian (PMID 34082241)
- sulfometuron methyl affects hatching, in Embryo, Nonmammalian (PMID 34082241)
- sulfometuron methyl results in increased locomotion involved in locomotory behavior, in Embryo, Nonmammalian (PMID 34082241)
- sulfometuron methyl results in decreased macrophage differentiation, in Embryo, Nonmammalian, Head (PMID 34082241)
- sulfometuron methyl results in decreased neutrophil differentiation, in Embryo, Nonmammalian, Hematopoietic System (PMID 34082241)
- sulfometuron methyl results in increased superoxide dismutase activity, in Embryo, Nonmammalian (PMID 34082241)
